MNXR156688: Exchange of ArgCysGly

Reaction: Arginyl-Cystinyl-Glycine (MNXM744623) [side 1] = Arginyl-Cystinyl-Glycine (MNXM744623) [side 2]
Mass and charge balanced. Transport between compartments.
Compounds:
- Arginyl-Cystinyl-Glycine (MNXM744623; biggM:argcysgly), C11H23N6O4S, charge 1, SMILES NC(=[NH2+])NCCC[C@@H](N)C(=O)N[C@@H](CS)C(=O)NCC(=O)O

The same reaction in each source database:
- BiGG EX_argcysgly_e (Exchange of ArgCysGly): Arginyl-Cystinyl-Glycine [model boundary] = Arginyl-Cystinyl-Glycine [extracellular]
